The guanine nucleotide exchange factor VAV3 participates in ERBB4-mediated cancer cell migration.
Source: Biofactoid, through Pathway Commons. Organism: Homo sapiens.
Genes (2): ERBB4, VAV3
These relations were computed from reaction records, so a cited paper may support only one of the underlying steps.

Relations between its molecules:
- ERBB4 changes the state of VAV3 [PMID 1374684, 1381348, 2466336, 2833705, 7543144, 7624799 and 126 more].
- ERBB4 controls phosphorylation of VAV3.